Pathway figure: Signaling Mechanisms by which Natural Compounds Synergistically Enhance the Effects of Cancer Chemotherapy
Paper: Natural bioactive molecules and chemotherapeutics synergism for enhanced cancer therapy. Mehrdad Hashemi, et al. Nutr Metab (Lond). 2026;23(NA). PMC13023180, F4

Caption: Signaling Mechanisms by which Natural Compounds Synergistically Enhance the Effects of Cancer Chemotherapy. This schematic illustrates the complex interplay between signaling pathways and pharmacological interventions regulating cancer cell proliferation, angiogenesis, chemoresistance, and cell death. The process of cell division is shown, with microtubule dynamics being a critical target of the chemotherapeutic agent paclitaxel, which disrupts microtubule restructuring and depolymerization, thereby inhibiting mitotic progression and halting proliferation. Tumor growth is driven by proliferative signals within the tumor microenvironment, including aberrant activation of Hedgehog (HH) signaling via SHH, SMO, and GLI1, contributing to chemoresistance. Agents such as gefitinib, sulforaphane, and solamargine target components of this pathway to reduce tumor cell survival and overcome cisplatin resistance. Additional resistance mechanisms involve activation of MAPK/ERK, MAPK/JNK, and NF-κB signaling, which can be suppressed by natural compounds such as gambogic acid, theaflavin, and matrine. TMEM16A contributes to resistance and survival by modulating stress pathways, while inhibition of HO-1 can trigger ferroptosis and endoplasmic reticulum stress, promoting cancer cell death. Combinatorial treatments (e.g., tagitinin C and erastin) enhance these cytotoxic effects. Tumor angiogenesis is mediated by pro-inflammatory cytokines and growth factors, including NF-κB, VEGF, TNF-α, and IL-6. Drugs such as melphalan and prednisone suppress angiogenesis and inflammation, while curcumin and ginkgetin—used with cisplatin—target inflammatory mediators to inhibit tumor progression. Finally, combination chemotherapies (e.g., cisplatin with paclitaxel or hederagenin) enhance cell death, demonstrating how multi-targeted regimens can overcome resistance and induce apoptosis. The figure was created in Adobe Illustrator
